TRAK1: pathway-derived functional interactions
Reactome functional interaction network. Organism: Homo sapiens.

TRAK1 is acted on by [expression control] EP300, PAX5, SPI1.
TRAK1 is functionally linked, without direction, to [same complex, shared input] RHOT1, RHOT2.